Organism: Homo sapiens
Location: Cytoplasmic vesicle; Single-pass membrane protein; secretory vesicle; synaptic vesicle membrane
General function: Involved in transporter activity
Specific function: May be involved in Ca(2+)-dependent exocytosis of secretory vesicles through Ca(2+) and phospholipid binding to the C2 domain or may serve as Ca(2+) sensors in the process of vesicular trafficking and exocytosis
Domains: C2 (PF00168)

Associated metabolites:
Calcium

Gene Ontology:
Component: cell part; organelle; membrane; vesicle; cytoplasmic vesicle; cytoplasmic membrane-bounded vesicle; coated vesicle; clathrin-coated vesicle; synaptic vesicle
Function: transporter activity
Process: establishment of localization; transport

References:
PMID 15489334, PMID 10718198, PMID 10938284

Protein: Synaptotagmin-4 (gene SYT4, UniProt Q9H2B2, HMDBP08031, locus 18q12.3); also called Synaptotagmin IV, SytIV